# 12alpha-Hydroxy-3-oxochol-4-en-24-oyl-CoA
KEGG compound C21908

Properties
  Formula: C45H70N7O19P3S
  Exact mass: 1137.366
  Mol weight: 1138.0591

Reactions
  12alpha-Hydroxy-3-oxocholan-24-oyl-CoA + NAD+ <=> 12alpha-Hydroxy-3-oxochol-4-en-24-oyl-CoA + NADH + H+ (R12107, EC 1.3.1.114)
  12alpha-Hydroxy-3-oxochol-4-en-24-oyl-CoA + NAD+ <=> 12alpha-Hydroxy-3-oxochola-4,6-dien-24-oyl-CoA + NADH + H+ (R12108, EC 1.3.1.114)
